Pathways regulated or induced by the presence of a specific sugar
Proteomic Analysis of Bifidobacterium longum subsp. infantis Reveals the Metabolic Insight on Consumption of Prebiotics and Host Glycans. Jae-Han Kim, et al. PLoS One. 2013;8(2):e57535. PMC3582569, F2

Sugar substrates are presented inside the red boxes. Pathways regulated or induced by the presence of a specific sugar are indicated by colored background and their expressions on different sugars are presented next to the pathway as bar graphs: (a) Leloir pathway, (b) HexNAc catabolic pathway, (c) pyruvate fermentation pathway, (d) FOS/Inulin glycosyl hydrolase. The relative amounts of enzymes involved in the bifid shunt are presented in . Numbers in the parenthesis next to the enzyme are the locus tag of each protein expressed.

Candidate Homo sapiens genes, from OCR of the figure and alias matching: GALE, NAGA, GALT, GAL, GLC1P, XK, FOS, RPIA, GAPDH, ENO1
